# N,N-Dihydroxy-L-isoleucine <=> (E)-2-Methylbutanal oxime + CO2 + H2O
KEGG reaction R10029

[Equation]
N,N-Dihydroxy-L-isoleucine <=> (E)-2-Methylbutanal oxime + CO2 + H2O

[Compounds]
  H2O (C00001, H2O)
  CO2 (C00011, CO2)
  (E)-2-Methylbutanal oxime (C19491, C5H11NO)
  N,N-Dihydroxy-L-isoleucine (C20311, C6H13NO4)

[Substrate-product pairs]
  (E)-2-Methylbutanal oxime / N,N-Dihydroxy-L-isoleucine (RC03009)

[Pathways]
  Cyanoamino acid metabolism (map00460)
  Biosynthesis of secondary metabolites (map01110)

[Enzymes]
  valine N-monooxygenase (EC 1.14.14.38)
  isoleucine N-monooxygenase (EC 1.14.14.39)

[Orthologs]
  valine N-monooxygenase (CYP79D1_2, K13401)
  isoleucine N-monooxygenase (CYP79D3_4, K14984)

[Comment]
  the last step of three-step reaction (see R09403, R10027+R10028+R10029)

[Cross-references]
  RHEA: 30490
